alpha-D-Glc-(1->2)-alpha-D-Glc-(1->3)-alpha-D-Glc-(1->3)-alpha-D-Man-(1->2)-alpha-D-Man-(1->2)-alpha-D-Man-(1->3)-[alpha-D-Man-(1->2)-alpha-D-Man-(1->3)-[alpha-D-Man-(1->2)-alpha-D-Man-(1->6)]-alpha-D-Man-(1->6)]-beta-D-Man-(1->4)-beta-D-GlcNAc-(1->4)-alpha-D-GlcNAc-diphosphodolichol (cpd43369) in ModelSEED biochemistry

Formed in:
- Dolichyl beta-D-glucosyl phosphate + alpha-D-Glc-(1->3)-alpha-D-Glc-(1->3)-alpha-D-Man-(1->2)-alpha-D-Man-(1->2)-alpha-D-Man-(1->3)-[alpha-D-Man-(1->2)-alpha-D-Man-(1->3)-[alpha-D-Man-(1->2)-alpha-D-Man-(1->6)]-alpha-D-Man-(1->6)]-beta-D-Man-(1->4)-beta-D-GlcNAc-(1->4)-alpha-D-GlcNAc-diphosphodolichol <=> H+ + Dolichyl phosphate + alpha-D-Glc-(1->2)-alpha-D-Glc-(1->3)-alpha-D-Glc-(1->3)-alpha-D-Man-(1->2)-alpha-D-Man-(1->2)-alpha-D-Man-(1->3)-[alpha-D-Man-(1->2)-alpha-D-Man-(1->3)-[alpha-D-Man-(1->2)-alpha-D-Man-(1->6)]-alpha-D-Man-(1->6)]-beta-D-Man-(1->4)-beta-D-GlcNAc-(1->4)-alpha-D-GlcNAc-diphosphodolichol (rxn49889)
Consumed in:
- L-asparaginyl-[protein] + alpha-D-Glc-(1->2)-alpha-D-Glc-(1->3)-alpha-D-Glc-(1->3)-alpha-D-Man-(1->2)-alpha-D-Man-(1->2)-alpha-D-Man-(1->3)-[alpha-D-Man-(1->2)-alpha-D-Man-(1->3)-[alpha-D-Man-(1->2)-alpha-D-Man-(1->6)]-alpha-D-Man-(1->6)]-beta-D-Man-(1->4)-beta-D-GlcNAc-(1->4)-alpha-D-GlcNAc-diphosphodolichol <=> H+ + Dolichyl diphosphate + N(4)-(alpha-D-Glc-(1->2)-alpha-D-Glc-(1->3)-alpha-D-Glc-(1->3)-alpha-D-Man-(1->2)-alpha-D-Man-(1->2)-alpha-D-Man-(1->3)-[alpha-D-Man-(1->2)-alpha-D-Man-(1->3)-[alpha-D-Man-(1->2)-alpha-D-Man-(1->6)]-alpha-D-Man-(1->6)]-beta-D-Man-(1->4)-beta-D-GlcNAc-(1->4)-alpha-D-GlcNAc)-L-asparaginyl-[protein] (rxn52943)